NUCKS1: pathway-derived functional interactions
Reactome functional interaction network. Organism: Homo sapiens.

- NUCKS1 is acted on by [expression control] EGR1, SP1.